# VgrG1 VgrG1a (vgrG1, PA0091); also called vgrG1a

Organism: Pseudomonas aeruginosa PAO1
Location: Cytoplasmic
General function: protein secretion by the type VI secretion system, protein secretion by the type VI secretion system

## Gene Ontology
Component: type VI protein secretion system complex; type VI protein secretion system complex
Process: protein secretion by the type VI secretion system; protein secretion by the type VI secretion system